2,4-Dichlorophenoxyacetic Acid
Homo sapiens, Comparative Toxicogenomics Database, MeSH D015084

2,4-Dichlorophenoxyacetic Acid results in increased expression of mRNA:
- DCLRE1C, DDB2, FTH1, FTL, PCNA, USP19 (PMID 15878651)
- CREB1, FOXO1, PPARD (PMID 29633193)

2,4-Dichlorophenoxyacetic Acid results in decreased expression of mRNA:
- CCDC120, CLK1, IL33R, PTGER3, VEGFA (PMID 15878651)

2,4-Dichlorophenoxyacetic Acid results in increased expression of protein:
- CREB1, FOXO1 (PMID 29633193)
- CYP3A7 (PMID 8812189)

2,4-Dichlorophenoxyacetic Acid binds to protein:
- ALB (PMID 11451446)
- THRB (PMID 27410513)

Interactions in context:
- 2,4-Dichlorophenoxyacetic Acid inhibits the reaction [Androgens binds to AR protein] (PMID 16107550)
- 2,4-Dichlorophenoxyacetic Acid promotes the reaction [Dihydrotestosterone results in increased localization of and results in increased activity of AR protein] (PMID 16107550)
- PPARB protein affects the reaction [2,4-Dichlorophenoxyacetic Acid results in increased expression of CREB1 mRNA] (PMID 29633193)
- [Glyphosate co-treated with 2,4-Dichlorophenoxyacetic Acid co-treated with mancozeb co-treated with Atrazine] results in increased expression of CXCL8 protein (PMID 37236337)
- PPARB protein affects the reaction [2,4-Dichlorophenoxyacetic Acid results in increased expression of FOXO1 mRNA] (PMID 29633193)
- [aminomethylphosphonic acid (AMPA) co-treated with 2,4-Dichlorophenoxyacetic Acid metabolite co-treated with Ethylenethiourea co-treated with desethylatrazine] results in decreased expression of IL1B protein (PMID 37236337)
- 2,4-Dichlorophenoxyacetic Acid binds to and results in increased activity of NR1I2 protein (PMID 21115097)
- p-Aminohippuric Acid inhibits the reaction [SLC22A6 protein results in increased uptake of 2,4-Dichlorophenoxyacetic Acid] (PMID 17255469)
- SLC22A6 protein results in increased uptake of 2,4-Dichlorophenoxyacetic Acid (PMID 16857889, 17255469)

Effects on cell and tissue processes:
- 2,4-Dichlorophenoxyacetic Acid results in increased cellular response to DNA damage stimulus, in Blood (PMID 31756860)
- 2,4-Dichlorophenoxyacetic Acid affects cellular triglyceride homeostasis (PMID 20187939)
- 2,4-Dichlorophenoxyacetic Acid affects glucose metabolic process (PMID 20187939)
- 2,4-Dichlorophenoxyacetic Acid affects glucose metabolic process, in Hep G2 Cells, Extracellular Matrix (PMID 29633193)
- [2,4-Dichlorophenoxyacetic Acid affects glucose metabolic process] which results in decreased abundance of Glucose, in Hep G2 Cells, Extracellular Matrix (PMID 29633193)
- [2,4-Dichlorophenoxyacetic Acid affects glucose metabolic process] which results in increased import of Glucose, in Hep G2 Cells, Extracellular Matrix (PMID 29633193)
- PPARB protein affects the reaction [[2,4-Dichlorophenoxyacetic Acid affects glucose metabolic process] which results in decreased abundance of Glucose], in Hep G2 Cells, Extracellular Matrix (PMID 29633193)
- 2,4-Dichlorophenoxyacetic Acid affects glycogen metabolic process, in Hep G2 Cells (PMID 29633193)
- [2,4-Dichlorophenoxyacetic Acid affects glycogen metabolic process] which results in increased abundance of Glycogen, in Hep G2 Cells (PMID 29633193)
- PPARB protein affects the reaction [[2,4-Dichlorophenoxyacetic Acid affects glycogen metabolic process] which results in increased abundance of Glycogen], in Hep G2 Cells (PMID 29633193)
- 2,4-Dichlorophenoxyacetic Acid affects insulin metabolic process (PMID 20187939)
- 2,4-Dichlorophenoxyacetic Acid results in increased negative regulation of cell population proliferation, in Human Umbilical Vein Endothelial Cells (PMID 28699141)
- 2,4-Dichlorophenoxyacetic Acid results in increased negative regulation of cell population proliferation, in Gingiva, Fibroblasts, Cells, Cultured (PMID 28699141)
- [Glyphosate co-treated with 2,4-Dichlorophenoxyacetic Acid co-treated with mancozeb co-treated with Atrazine co-treated with aminomethylphosphonic acid (AMPA) co-treated with 2,4-Dichlorophenoxyacetic Acid metabolite co-treated with Ethylenethiourea co-treated with desethylatrazine] results in increased positive regulation of nitric oxide biosynthetic process, in THP-1 Cells (PMID 37236337)
- 2,4-Dichlorophenoxyacetic Acid results in increased stress granule assembly, in Bone and Bones, Cell Line, Tumor (PMID 33431410)
- 2,4-Dichlorophenoxyacetic Acid affects telomere maintenance, in Mouth Mucosa (PMID 23774483)
- 2,4-Dichlorophenoxyacetic Acid affects telomere maintenance, in Blood (PMID 25018261)
- 2,4-Dichlorophenoxyacetic Acid affects thyroid-stimulating hormone secretion (PMID 20187939)
